Reaction class: C1y-C5x:*-*:C1z+C7x+O1a-C1z+C7x+O5x
KEGG reaction class RC00155 (atom-type changes at the reaction centre, the different atoms and the matched atoms)

Substrate-product pairs
* (R)-Pantolactone / Dihydro-4,4-dimethyl-2,3-furandione

Reactions
* (R)-Pantolactone + Acceptor <=> Dihydro-4,4-dimethyl-2,3-furandione + Reduced acceptor (R03156)
* (R)-Pantolactone + NADP+ <=> Dihydro-4,4-dimethyl-2,3-furandione + NADPH + H+ (R03155)
